Design, Synthesis and Evaluation of Novel Derivatives of Curcuminoids with Cytotoxicity
Design, Synthesis and Evaluation of Novel Derivatives of Curcuminoids with Cytotoxicity. Chen-Yin Chen, et al. Int J Mol Sci. 2021 Nov;22(22):12171. PMC8624111, F10

The target gene GADD45B induced the suppression of the cell cycle and caused cell death in the p53 pathway. The scale indicates the degree of the response. The genes marked in red indicate an increase in the expression level in the pathway, whereas the genes marked in green indicate a decrease in the expression level in the pathway.

Automatic matches of the figure's words to Homo sapiens gene names (unchecked): E2F1, MYC, ATM, ATR, MDM2, PIGS, CDK2, TSC2, PTEN, CD2, BID, APAF1, COP1, CASP9, CASP3, MTOR
